Pathway: L-proline biosynthesis
Organism: Desulforapulum autotrophicum (strain ATCC 43914 / DSM 3382 / VKM B-1955 / HRM2) (Desulfobacterium autotrophicum)

Class: Amino-acid biosynthesis

Sub-pathway: L-glutamate 5-semialdehyde from L-glutamate
Step 2 of 2: Gamma-glutamyl phosphate reductase, gene proA (HRM2_31740), UniProt C0QLF1, EC 1.2.1.41
  L-glutamate 5-semialdehyde + phosphate + NADP(+) = L-glutamyl 5-phosphate + NADPH + H(+) [RHEA:19541]
  Location: Cytoplasm
  Function: Catalyzes the NADPH-dependent reduction of L-glutamate 5-phosphate into L-glutamate 5-semialdehyde and phosphate. The product spontaneously undergoes cyclization to form 1-pyrroline-5-carboxylate.
  Evidence for the pathway: by sequence model
